THAP11 (THAP domain containing 11)
Homo sapiens, CollecTRI

Content: signed transcription factor to target gene interactions collected from curated and text-mined resources

Activated targets (1):
- CDKN1A (cyclin dependent kinase inhibitor 1A): ExTRI, NTNU curated; PMID 21400515

Repressed targets (2):
- MYC (MYC proto-oncogene, bHLH transcription factor): ExTRI, GEREDB, GOA, NTNU curated; PMID 19008924
- CCND1 (cyclin D1): ExTRI, NTNU curated; PMID 21400515

Targets with no sign in the literature, counted as activated by default (3):
- HCFC1 (host cell factor C1): ExTRI; PMID 18585351, 22371484
- JAK2 (Janus kinase 2): ExTRI; PMID 21400515
- ODC1 (ornithine decarboxylase 1): ExTRI; PMID 21400515
